Organism: Homo sapiens

Receptors in cell-cell communication lists:
TNFRSF1 A/B: listed by Kirouac 2010

Ligand: Tumor necrosis factor (ligand) superfamily, member 2 (TNFSF2 / TNF-alpha)